U 75302
Mus musculus, Comparative Toxicogenomics Database, MeSH C062137

Interactions in context:
- U 75302 inhibits the reaction [Zymosan results in increased secretion of IL10 protein] (PMID 16313356)
- U 75302 promotes the reaction [Zymosan results in increased secretion of IL12B protein] (PMID 16313356)
- U 75302 inhibits the reaction [4-hydroxy-2-nonenal results in increased expression of MMP9 protein] (PMID 19837106)
- U 75302 results in increased activity of and results in increased expression of MMP9 protein (PMID 19837106)
